Organism: Homo sapiens
Source: OmniPath curated transcription factor targets

Targets, with the resources that list them (4):
- CDKN1A (cyclin dependent kinase inhibitor 1A): TRRUST; PMID 15851483
- BAX (BCL2 associated X, apoptosis regulator): TRRUST; PMID 15851483
- MDM2 (MDM2 proto-oncogene): TRRUST; PMID 15851483
- SCNN1A (sodium channel epithelial 1 subunit alpha): TRRUST; PMID 18528488

Transcription factor: MLLT3 (MLLT3 super elongation complex subunit)
